Source: MetaCyc pathway diagram

Processes:
1. 2-deoxy-α-D-ribose 1-phosphate <=> 2-deoxy-D-ribose 5-phosphate
   catalysed by: DeoB (needs or is activated by Mn2+, β-glucose 1,6-bisphosphate, α-D-ribose 1,5-bisphosphate) (inhibited by Cu2+, sulfate, Cd2+, Fe2+, Ca2+, Fe3+, Zn2+, phosphate); PGM 2
2. 2-deoxy-D-ribose 5-phosphate <=> acetaldehyde + D-glyceraldehyde 3-phosphate
   catalysed by: DeoC; DeoC (inhibited by chloral hydrate, 1-propanal, 1-octanol)
3. NAD+ + coenzyme A + acetaldehyde <=> NADH + acetyl-CoA + H+
   catalysed by: DmpF; 133318 [chloroplast]; AdhE; aldehyde dehydrogenase; TodI; MhpF; acetaldehyde dehydrogenase; AdhE (needs or is activated by a thiol, Fe2+, 3-pyridinecarboxaldehyde adenine dinucleotide, NAD+) (inhibited by benzaldehyde, AMP, guaiacol, ADP-D-ribose); EutE; CmtH

Pathway name: 2-deoxy-α-D-ribose 1-phosphate degradation

Identifier: PWY-7180
